UDPglucose:anthocyanidin 3-O-beta-D-glucosyltransferase
KEGG reaction R03797

[Equation]
UDP-glucose + Anthocyanidin <=> UDP + Anthocyanidin 3-O-beta-D-glucoside

[Compounds]
  UDP (C00015, C9H14N2O12P2)
  UDP-glucose (C00029, C15H24N2O17P2)
  Anthocyanidin (C02003, C15H9O5R2)
  Anthocyanidin 3-O-beta-D-glucoside (C15539, C21H19O10R2)

[Substrate-product pairs]
  UDP / UDP-glucose (RC00005)
  Anthocyanidin / Anthocyanidin 3-O-beta-D-glucoside (RC00171)

[Enzymes]
  anthocyanidin 3-O-glucosyltransferase (EC 2.4.1.115)

[Comment]
  general reaction (see R06534, R06535 and R06536)

[Cross-references]
  RHEA: 20096
